Automatic matches of the figure's words to Homo sapiens gene names (unchecked): IMPA1, PAQR8, STAT1, STAT5A, STAT6, STAT2, STAT3, STAT4, STAT5B, RAN

Caption: (A) Host proteins (e.g. transcription factor STAT-2) contain nuclear localisation signals which are recognised by IMPα (brown), after the autoinhibitory IMPβ-binding (IBB) domain of IMPα binds IMPβ1, forming the IMPα/β heterodimer. This complex is then translocated across the nuclear pore complex (NPC), and the cargo is released after the binding of Ran-GTP to IMPβ1 dissociates the complex. The cargo can then carry out its normal nuclear function, such as transcriptional regulation of the antiviral response. (B) During viral infection, specific NLS-containing viral proteins (e.g. HIV-1 IN, purple) are imported into the nucleus by the same IMPα/β1 dependent mechanism, where they can interfere with normal cellular functions, such as altering transcription to antagonise the antiviral response in order to maximise the rate of virus production. (C) Ivermectin (pink) binds IMPα, dissociating the IMPα/β1 heterodimer and preventing binding to its viral (as well as host) protein target(s), thereby preventing its nuclear import and downstream transcriptional effects. (D) 4-HPR (green) specifically binds viral protein DENV2 NS5, preventing binding of the IMPα/β1 and nuclear import, and associated downstream effects on transcription and splicing.
Paper: Antivirals that target the host IMPα/β1-virus interface. Alexander J. Martin, et al. Biochem Soc Trans. 2021 Feb 26;49(1):281-295. PMC7925013, F1
Pathway figure: Host IMPA/B1-dependent nuclear import pathway (A), showing how it is co-opted by viral proteins in viral infection (B), and how small molecule antivirals can impact the pathway (C,D)
